Organism: Burkholderia vietnamiensis (strain G4 / LMG 22486) (Burkholderia cepacia (strain R1808))

Sub-pathway: riboflavin from 2-hydroxy-3-oxobutyl phosphate and 5-amino-6-(D-ribitylamino)uracil
Step 1 of 2: 6,7-dimethyl-8-ribityllumazine synthase, gene ribH (Bcep1808_0873), UniProt A4JC82, EC 2.5.1.78
  (2S)-2-hydroxy-3-oxobutyl phosphate + 5-amino-6-(D-ribitylamino)uracil = 6,7-dimethyl-8-(1-D-ribityl)lumazine + phosphate + 2 H2O + H(+) [RHEA:26152]
  Evidence for the pathway: by sequence model

Pathway: riboflavin biosynthesis (cofactor biosynthesis) in Burkholderia vietnamiensis (strain G4 / LMG 22486) (Burkholderia cepacia (strain R1808)).
